capsanthin-5,6-epoxide (cpd24781) in ModelSEED biochemistry

formula C40H56O4, charge 0, mass 600.0; SMILES CC(/C=C/C=C(C)/C=C/C(=O)[C@]1(C)C[C@@H](O)CC1(C)C)=C\C=C\C=C(C)\C=C\C=C(C)\C=C\[C@@]12O[C@]1(C)C[C@@H](O)CC2(C)C; InChIKey QAILMWKAKHIIHL-CRBKEJBVSA-N

Synonyms: (3S,3'S,5R,5'R,6S)-3,3'-dihydroxy-5,6-dihydro-5,6-epoxy-beta,kappa-caroten-6'-one; (5R,6S)-5,6-epoxi-capsanthin

MetaCyc CPD-7410; ChEBI 91165

Formed in:
- Violaxanthin <=> capsanthin-5,6-epoxide (rxn52790)
- O2 + 2 H+ + Capsanthin + 2 Reduced-ferredoxins <=> H2O + capsanthin-5,6-epoxide + 2 Oxidized-ferredoxins (rxn58268)
Consumed in:
- capsanthin-5,6-epoxide <=> Capsorubin (rxn52791)